Reaction: H(+) + Palustradiene + O2 + NADPH = NADP(+) + Palustradienol + H2O
Mass and charge balanced.
Compounds:
- H(+) (MNXM1; mnx:PROTON), H, charge 1, SMILES [H+]
- Palustradiene (MNXM6371; chebi:29659), C20H32, charge 0, SMILES CC(C)C1=CC2=C(CC1)[C@@]1(C)CCCC(C)(C)[C@@H]1CC2
- O2 (MNXM735438; chebi:15379), O2, charge 0, SMILES O=O
- NADPH (MNXM738702; chebi:57783), C21H26N7O17P3, charge -4, SMILES NC(=O)C1=CN([C@@H]2O[C@H](COP(=O)([O-])OP(=O)([O-])OC[C@H]3O[C@@H](N4C=NC5=C4N=CN=C5N)[C@H](OP(=O)([O-])[O-])[C@@H]3O)[C@@H](O)[C@H]2O)C=CC1
- NADP(+) (MNXM5; chebi:58349), C21H25N7O17P3, charge -3, SMILES NC(=O)C1=CC=C[N+]([C@@H]2O[C@H](COP(=O)([O-])OP(=O)([O-])OC[C@H]3O[C@@H](N4C=NC5=C4N=CN=C5N)[C@H](OP(=O)([O-])[O-])[C@@H]3O)[C@@H](O)[C@H]2O)=C1
- Palustradienol (MNXM7621; chebi:81594), C20H32O, charge 0, SMILES CC(C)C1=CC2=C(CC1)[C@@]1(C)CCC[C@@](C)(CO)[C@@H]1CC2
- H2O (WATER; mnx:WATER), H2O, charge 0, SMILES [H]O[H]

The same reaction in each source database:
- MetaCyc: H+ + palustradiene + NADPH + dioxygen => palustradienol + NADP+ + H2O
- ModelSEED: NADPH + O2 + H+ + Palustradiene = H2O + NADP + Palustradienol

Names: RXN-8523.c
EC numbers: 1.14.13; 1.14.13.-
Source identifiers: MetaCyc RXN-8523, ModelSEED rxn24980
MetaNetX MNXR122356
